# CueR regulon

Organism: Mesorhizobium sp. BNC1
Source: RegPrecise 3
Regulator type: Transcription factor
Regulation mode: activator (repressor)
Size: 5 genes in 3 operons
Method: comparative genomics reconstruction; positions are relative to the first gene's start codon

Regulated operons:
- copA. Site: ACCTTCCAGTAACTGGAAGGA at -49 (score 5.5). Genes: copA (Meso_2667): Copper-translocating P-type ATPase (EC 3.6.3.4).
- copZ. Site: ACCTTCCAACGGTGGGAAGCC at -35 (score 5.3). Genes: copZ (Meso_3894): Copper chaperone.
- copA-cueR-copG. Sites: GGCTTCCCACCGTTGGAAGGT at -115 (score 5.3); ACCTTCCCATCGTTGGAAGCC at -66 (score 5.4). Genes: copA (Meso_3893): Copper-translocating P-type ATPase (EC 3.6.3.4); cueR (Meso_3892): Copper-responsive transcriptional regulator, MerR family; copG (Meso_3891): Predicted metal binding protein.

Biological process: Copper resistance
Effector: Copper ion, (Cu+)
Regulator family: MerR
Regulator locus tag: Meso_4039, Meso_3892
Regulog: CueR - Rhizobiales
